Organism: Struthio camelus (Common ostrich)

Member: Cytochrome c oxidase subunit 1, gene MT-CO1, UniProt O21399, EC 7.1.1.9
  4 Fe(II)-[cytochrome c] + O2 + 8 H(+)(in) => 4 Fe(III)-[cytochrome c] + 2 H2O + 4 H(+)(out) [RHEA:11436]
  Cofactors: heme, Cu cation
  Location: Mitochondrion inner membrane; Multi-pass membrane protein
  Function: Component of the cytochrome c oxidase, the last enzyme in the mitochondrial electron transport chain which drives oxidative phosphorylation. The respiratory chain contains 3 multisubunit complexes succinate dehydrogenase (complex II, CII), ubiquinol-cytochrome c oxidoreductase (cytochrome b-c1 complex, complex III, CIII) and cytochrome c oxidase (complex IV, CIV), that cooperate to transfer electrons derived from NADH and succinate to molecular oxygen, creating an electrochemical gradient over the inner membrane that drives transmembrane transport and the ATP synthase. Cytochrome c oxidase is the component of the respiratory chain that catalyzes the reduction of oxygen to water. Electrons originating from reduced cytochrome c in the intermembrane space (IMS) are transferred via the dinuclear copper A center (CU(A)) of subunit 2 and heme A of subunit 1 to the active site in subunit 1, a binuclear center (BNC) formed by heme A3 and copper B (CU(B)). The BNC reduces molecular oxygen to 2 water molecules using 4 electrons from cytochrome c in the IMS and 4 protons from the mitochondrial matrix.
  Evidence for the pathway: by similarity

Pathway: oxidative phosphorylation (energy metabolism) in Struthio camelus (Common ostrich).
